EC 2.7.11.22: cyclin-dependent kinase (BRENDA) (part 13 of 23)

IC50 (continued):
- 0.000013 mM for 4-[2-methyl-1-(1-methylethyl)-1H-imidazol-5-yl]-N-[4-[(tetrahydrofuran-2-ylmethyl)sulfonyl]phenyl]pyrimidin-2-amine (with isozyme CDK2); Homo sapiens [Anderson 2008]
- 0.000013 mM for 8-[[4-(acetylamino)benzyl]amino]-1-methyl-4,5-dihydro-1Hpyrazolo[4,3-h]quinazoline-3-carboxamide (pH 7.5, 30°C); Homo sapiens [Traquandi 2010]
- 0.000014 mM for 2-biphenyl-4-yl-N-[5-(1,1-dioxidoisothiazolidin-2-yl)-1H-indazol-3-yl]acetamide (with isozyme CDK2); Homo sapiens [Lee 2008]
- 0.000014 mM for N-[4-[(2-methoxyethyl)sulfonyl]phenyl]-4-[2-methyl-1-(1-methylethyl)-1H-imidazol-5-yl]pyrimidin-2-amine (with isozyme CDK2); Homo sapiens [Anderson 2008]
- 0.000015 mM for N-(2-methoxyethyl)-4-([4-[2-methyl-1-(2-methylpropyl)-1H-imidazol-5-yl]pyrimidin-2-yl]amino)benzenesulfonamide (with isozyme CDK2); Homo sapiens [Anderson 2008]
- 0.000016 mM for 2-(4-aminophenyl)-N-[5-(1,1-dioxidoisothiazolidin-2-yl)-1H-indazol-3-yl]acetamide (with isozyme CDK2); Homo sapiens [Lee 2008]
- 0.000016 mM for 4-[[4-amino-6-(cyclohexylmethoxy)-5-nitrosopyrimidin-2-yl]amino]phenol (with isozyme CDK2); Homo sapiens [Marchetti 2007]
- 0.000016 mM for N-[4-(4-[[(dimethylamino)acetyl]sulfonyl]piperazin-1-yl)phenyl]-6,8-dimethyl-5,6-dihydroimidazo[1',5':1,2]pyrido[3,4-d]pyrimidin-2-amine (with isozyme CDK2); Homo sapiens [Finlay 2008]
- 0.000017 mM for 1-methyl-8-[[4-(4-methylpiperazin-1-yl)benzyl]amino]-4,5-dihydro-1H-pyrazolo[4,3-h]quinazoline-3-carboxamide (pH 7.5, 30°C); Homo sapiens [Traquandi 2010]
- 0.000017 mM for 2-[(4-[4-[(6,8-dimethyl-5,6-dihydroimidazo[1',5':1,2]pyrido[3,4-d]pyrimidin-2-yl)amino]phenyl]piperazin-1-yl)sulfonyl]-1-(methylsulfanyl)-2-oxoethanol (with isozyme CDK2); Homo sapiens [Finlay 2008]
- 0.000017 mM for 2-[(4-[4-[(6,8-dimethyl-5,6-dihydroimidazo[1',5':1,2]pyrido[3,4-d]pyrimidin-2-yl)amino]phenyl]piperazin-1-yl)sulfonyl]-2-oxoethanol (with isozyme CDK2); Homo sapiens [Finlay 2008]
- 0.000017 mM for 3-isopropyl-5-(3-amino-2-hydroxypropyl)amino-7-[4-(2-pyridyl)benzyl]amino-1(2)H-pyrazolo[4,3-d]pyrimidine (isoform CDK2, at pH 7.5, temperature not specified in the publication); Homo sapiens [Vymetalova 2016]
- 0.000018 mM for 3-isopropyl-5-(2-aminoethyl)amino-7-[4-(2-pyridyl)benzyl]amino-1(2)H-pyrazolo[4,3-d]pyrimidine (isoform CDK2, at pH 7.5, temperature not specified in the publication); Homo sapiens [Vymetalova 2016]
- 0.000018 mM for 3-isopropyl-5-(N-morpholinyl)-7-[4-(2-pyridyl)benzyl]amino-1(2)H-pyrazolo[4,3-d]pyrimidine (isoform CDK2, at pH 7.5, temperature not specified in the publication); Homo sapiens [Vymetalova 2016]
- 0.000019 mM for 4-[[4-amino-6-(cyclohexylmethoxy)-5-nitrosopyrimidin-2-yl]amino]-N-1,3-thiazol-2-ylbenzenesulfonamide (with isozyme CDK2); Homo sapiens [Marchetti 2007]
- 0.000019 mM for 8-[(2-hydroxyethyl)amino]-1-methyl-4,5-dihydro-1H-pyrazolo-[4,3-h]quinazoline-3-carboxamide (pH 7.5, 30°C); Homo sapiens [Traquandi 2010]
- 0.000019 mM for N-[4-(benzylsulfonyl)phenyl]-4-[2-methyl-1-(1-methylethyl)-1H-imidazol-5-yl]pyrimidin-2-amine (with isozyme CDK2); Homo sapiens [Anderson 2008]
- 0.00002 mM for 8-(cyclopentylamino)-1-phenyl-4,5-dihydro-1H-pyrazolo[4,3-h]-quinazoline-3-carboxamide (pH 7.5, 30°C); Homo sapiens [Traquandi 2010]
- 0.00002 mM for aminopurvalanol (CDK5); Homo sapiens [Leitch 2009]
- 0.00002 mM for N-[5-(1,1-dioxidoisothiazolidin-2-yl)-1H-indazol-3-yl]-2-naphthalen-1-ylacetamide (with isozyme CDK2); Homo sapiens [Lee 2008]
- 0.000021 mM for 1-methyl-8-[(pyridin-3-ylmethyl)amino]-4,5-dihydro-1H-pyrazolo[4,3-h]quinazoline-3-carboxamide (pH 7.5, 30°C); Homo sapiens [Traquandi 2010]
- 0.000021 mM for 1-methyl-8-[(pyridin-4-ylmethyl)amino]-4,5-dihydro-1H-pyrazolo[4,3-h]quinazoline-3-carboxamide (pH 7.5, 30°C); Homo sapiens [Traquandi 2010]
- 0.000021 mM for 3-isopropyl-5(R)-(2-hydroxypropyl)amino-7-[4-(2-pyridyl)benzyl]amino-1(2)H-pyrazolo[4,3-d]pyrimidine (isoform CDK2, at pH 7.5, temperature not specified in the publication); Homo sapiens [Vymetalova 2016]
- 0.000021 mM for 3-isopropyl-5-(2,3-dihydroxypropyl)amino-7-[4-(2-pyridyl)benzyl]amino-1(2)H-pyrazolo[4,3-d]pyrimidine (isoform CDK5, at pH 7.5, temperature not specified in the publication); Homo sapiens [Vymetalova 2016]
- 0.000021 mM for BS-181 (CDK7); Homo sapiens [Ali 2009]
- 0.000022 mM for 2-(4-bromophenyl)-N-[5-(1,1-dioxidoisothiazolidin-2-yl)-1H-indazol-3-yl]acetamide (with isozyme CDK1); Homo sapiens [Lee 2008]
- 0.000022 mM for hymenialdisine (CDK1); Homo sapiens [Leitch 2009]
- 0.000022 mM for N-[5-(1,1-dioxidoisothiazolidin-2-yl)-1H-indazol-3-yl]-2-[4-(methylsulfonyl)phenyl]acetamide (with isozyme CDK2); Homo sapiens [Lee 2008]
- 0.000023 mM for 1-benzyl-8-(cyclopentylamino)-4,5-dihydro-1H-pyrazolo[4,3-h]-quinazoline-3-carboxamide (pH 7.5, 30°C); Homo sapiens [Traquandi 2010]
- 0.000023 mM for 4-(1-ethyl-2-methyl-1H-imidazol-5-yl)-N-[4-(methylsulfonyl)phenyl]pyrimidin-2-amine (with isozyme CDK2); Homo sapiens [Anderson 2008]
- 0.000024 mM for 3-isopropyl-5-[2-(2-hydroxyethyl)piperidin-1-yl]-7-[4-(2-pyridyl)benzyl]amino-1(2)H-pyrazolo[4,3-d]pyrimidine (isoform CDK2, at pH 7.5, temperature not specified in the publication); Homo sapiens [Vymetalova 2016]
- 0.000025 mM for N-1-dimethyl-8-[[1-(phenylcarbonyl)piperidin-4-yl]amino]-4,5-dihydro-1H-pyrazolo[4,3-h]quinazoline-3-carboxamide (pH 7.5, 30°C); Homo sapiens [Traquandi 2010]
- 0.000025 mM for N-[2-(1-aminohydrazino)ethyl]-4-[[4-(1,2-dimethyl-1H-imidazol-5-yl)pyrimidin-2-yl]amino]benzenesulfonamide (with isozyme CDK2); Homo sapiens [Anderson 2008]
- 0.000026 mM for meriolin (CDK9); Homo sapiens [Leitch 2009]
- 0.000028 mM for 2-[4-(dimethylamino)phenyl]-N-[5-(1,1-dioxidoisothiazolidin-2-yl)-1H-indazol-3-yl]acetamide (with isozyme CDK1); Homo sapiens [Lee 2008]
- 0.000028 mM for aminopurvalanol (CDK2); Homo sapiens [Leitch 2009]
- 0.000028 mM for hymenialdisine (CDK5); Homo sapiens [Leitch 2009]
- 0.000028 mM for N-[5-(1,1-dioxidoisothiazolidin-2-yl)-1H-indazol-3-yl]-2-(4-hydroxyphenyl)acetamide (with isozyme CDK1); Homo sapiens [Lee 2008]
- 0.00003 mM for 2-[(3,4-dimethoxyphenyl)amino]-8-ethylpyrido[2,3-d]pyrimidin-7(8H)-one (pH 7.35, temperature not specified in the publication, inhibition of cdk5/p25); Homo sapiens [Malmstroem 2012]
- 0.00003 mM for N-[5-(1,1-dioxidoisothiazolidin-2-yl)-1H-indazol-3-yl]-2-(3-fluorophenyl)acetamide (with isozyme CDK1); Homo sapiens [Lee 2008]
- 0.00003 mM for N-[5-(1,1-dioxidoisothiazolidin-2-yl)-1H-indazol-3-yl]-2-(3-fluorophenyl)acetamide (with isozyme CDK2); Homo sapiens [Lee 2008]
- 0.00003 mM for N-[5-(1,1-dioxidoisothiazolidin-2-yl)-1H-indazol-3-yl]-2-(4-piperidin-1-ylphenyl)acetamide (with isozyme CDK2); Homo sapiens [Lee 2008]
- 0.00003 mM for N-[5-(1,1-dioxidoisothiazolidin-2-yl)-1H-indazol-3-yl]-2-(4-pyridin-4-ylphenyl)acetamide (with isozyme CDK2); Homo sapiens [Lee 2008]
- 0.000031 mM for 3-isopropyl-5-(2-hydroxyethyl)amino-7-[4-(2-pyridyl)benzyl]amino-1(2)H-pyrazolo[4,3-d]pyrimidine (isoform CDK2, at pH 7.5, temperature not specified in the publication); Homo sapiens [Vymetalova 2016]
- 0.000032 mM for 8-[(1-acetylpiperidin-4-yl)amino]-N,1-dimethyl-4,5-dihydro-1H-pyrazolo[4,3-h]quinazoline-3-carboxamide (pH 7.5, 30°C); Homo sapiens [Traquandi 2010]
- 0.000033 mM for 4-[2-methyl-1-(1-methylethyl)-1H-imidazol-5-yl]-N-(4-[[3-(1,3-oxazetidin-3-yl)propyl]sulfonyl]phenyl)pyrimidin-2-amine (with isozyme CDK2); Homo sapiens [Anderson 2008]
- 0.000033 mM for aminopurvalanol (CDK1); Homo sapiens [Leitch 2009]
- 0.000034 mM for 2-(3-chlorophenyl)-N-[5-(1,1-dioxidoisothiazolidin-2-yl)-1H-indazol-3-yl]acetamide (with isozyme CDK1); Homo sapiens [Lee 2008]
- 0.000034 mM for 2-(3-chlorophenyl)-N-[5-(1,1-dioxidoisothiazolidin-2-yl)-1H-indazol-3-yl]acetamide (with isozyme CDK2); Homo sapiens [Lee 2008]
- 0.000034 mM for 4-(6-amino-4-cyclohexylmethoxy-5-nitrosopyrimidin-2-ylamino)-N-(2,3-dihydroxypropyl)-benzenesulfonamide; Homo sapiens [Marchetti 2007]
- 0.000035 mM for alsterpaullone (CDK1); Homo sapiens [Leitch 2009]
- 0.000036 mM for N-(4-[[3-(dimethylamino)propyl]sulfonyl]phenyl)-4-[2-methyl-1-(1-methylethyl)-1H-imidazol-5-yl]pyrimidin-2-amine (with isozyme CDK2); Homo sapiens [Anderson 2008]
- 0.000036 mM for N-[5-(1,1-dioxidoisothiazolidin-2-yl)-1H-indazol-3-yl]-2-phenylacetamide (with isozyme CDK2); Homo sapiens [Lee 2008]
- 0.000037 mM for 3-isopropyl-5-[2-(2-hydroxyethyl)piperidin-1-yl]-7-[4-(2-pyridyl)benzyl]amino-1(2)H-pyrazolo[4,3-d]pyrimidine (isoform CDK5, at pH 7.5, temperature not specified in the publication); Homo sapiens [Vymetalova 2016]
- 0.000038 mM for 1-methyl-8-[[4-(methylsulfonyl)benzyl]amino]-4,5-dihydro-1H-pyrazolo[4,3-h]quinazoline-3-carboxamide (pH 7.5, 30°C); Homo sapiens [Traquandi 2010]
- 0.000039 mM for 8-(cyclohexylamino)-N-1-dimethyl-4,5-dihydro-1H-pyrazolo-[4,3-h]quinazoline-3-carboxamide (pH 7.5, 30°C); Homo sapiens [Traquandi 2010]
- 0.00004 mM for 2-[4-(diethylamino)phenyl]-N-[5-(1,1-dioxidoisothiazolidin-2-yl)-1H-indazol-3-yl]acetamide (with isozyme CDK2); Homo sapiens [Lee 2008]
- 0.00004 mM for alsterpaullone (CDK5); Homo sapiens [Leitch 2009]
- 0.00004 mM for hymenialdisine (CDK2); Homo sapiens [Leitch 2009]
- 0.00004 mM for N-[5-(1,1-dioxidoisothiazolidin-2-yl)-1H-indazol-3-yl]-2-(4-methylphenyl)acetamide (with isozyme CDK1); Homo sapiens [Lee 2008]
- 0.00004 mM for N-[5-(1,1-dioxidoisothiazolidin-2-yl)-1H-indazol-3-yl]-2-[4-(methylsulfanyl)phenyl]acetamide (with isozyme CDK1); Homo sapiens [Lee 2008]
- 0.00004 mM for N-[5-(1,1-dioxidoisothiazolidin-2-yl)-1H-indazol-3-yl]-2-naphthalen-2-ylacetamide (with isozyme CDK1); Homo sapiens [Lee 2008]
- 0.00004 mM for SU-9516 (CDK1); Homo sapiens [Leitch 2009]
- 0.000042 mM for 2-biphenyl-4-yl-N-[5-(1,1-dioxidoisothiazolidin-2-yl)-1H-indazol-3-yl]acetamide (with isozyme CDK1); Homo sapiens [Lee 2008]
- 0.000044 mM for 3-isopropyl-5-(trans-2-aminocyclohexyl)amino-7-[4-(2-pyridyl)benzyl]amino-1(2)H-pyrazolo[4,3-d]pyrimidine (isoform CDK5, at pH 7.5, temperature not specified in the publication); Homo sapiens [Vymetalova 2016]
- 0.000044 mM for LDC000067 (isoform CDK9, at pH 7.5 and 37°C); Homo sapiens [Albert 2014]
- 0.000045 mM for (3-[[4-amino-6-(cyclohexylmethoxy)-5-nitrosopyrimidin-2-yl]amino]phenyl)methanol (with isozyme CDK2); Homo sapiens [Marchetti 2007]
- 0.000046 mM for 1-[4-[(5-fluoro-6,8-dimethyl-5,6-dihydroimidazo[1',5':1,2]pyrido[3,4-d]pyrimidin-2-yl)amino]phenyl]-N,N-dimethyl-L-prolinamide (with isozyme CDK2); Homo sapiens [Finlay 2008]
- 0.000046 mM for 3-isopropyl-5-(trans-2-aminocyclohexyl)amino-7-[4-(2-pyridyl)benzyl]amino-1(2)H-pyrazolo[4,3-d]pyrimidine (isoform CDK2, at pH 7.5, temperature not specified in the publication); Homo sapiens [Vymetalova 2016]
- 0.000047 mM for 2-(3-bromophenyl)-N-[5-(1,1-dioxidoisothiazolidin-2-yl)-1H-indazol-3-yl]acetamide (with isozyme CDK1); Homo sapiens [Lee 2008]
- 0.000048 mM for 3-isopropyl-5-methylsulfanyl-7-[4-(2-pyridyl)benzyl]amino-1(2)H-pyrazolo[4,3-d]pyrimidine (isoform CDK2, at pH 7.5, temperature not specified in the publication); Homo sapiens [Vymetalova 2016]
- 0.000049 mM for 3-isopropyl-5-(2-hydroxyethyl)amino-7-[4-(2-pyridyl)benzyl]amino-1(2)H-pyrazolo[4,3-d]pyrimidine (isoform CDK5, at pH 7.5, temperature not specified in the publication); Homo sapiens [Vymetalova 2016]
- 0.00005 mM for 3-isopropyl-5-(piperazin-1-yl)-7-[4-(2-pyridyl)benzyl]amino-1(2)H-pyrazolo[4,3-d]pyrimidine (isoform CDK2, at pH 7.5, temperature not specified in the publication); Homo sapiens [Vymetalova 2016]
- 0.00005 mM for H717 (CDK2); Homo sapiens [Leitch 2009]
- 0.00005 mM for N-[5-(1,1-dioxidoisothiazolidin-2-yl)-1H-indazol-3-yl]-2-(3-methylphenyl)acetamide (with isozyme CDK1); Homo sapiens [Lee 2008]
- 0.00005 mM for N-[5-(1,1-dioxidoisothiazolidin-2-yl)-1H-indazol-3-yl]-2-(4-fluorophenyl)acetamide (with isozyme CDK1); Homo sapiens [Lee 2008]
- 0.00005 mM for N-[5-(1,1-dioxidoisothiazolidin-2-yl)-1H-indazol-3-yl]-2-(4-fluorophenyl)acetamide (with isozyme CDK2); Homo sapiens [Lee 2008]
- 0.000051 mM for 3-isopropyl-5-(3-amino-2-hydroxypropyl)amino-7-[4-(2-pyridyl)benzyl]amino-1(2)H-pyrazolo[4,3-d]pyrimidine (isoform CDK2, at pH 7.5, temperature not specified in the publication); Homo sapiens [Vymetalova 2016]
- 0.000051 mM for 8-(benzylamino)-1-methyl-4,5-dihydro-1H-pyrazolo[4,3-h]quinazoline-3-carboxamide (pH 7.5, 30°C); Homo sapiens [Traquandi 2010]
- 0.000052 mM for 8-(cyclopentylamino)-1-(pyridin-2-yl)-4,5-dihydro-1H-pyrazolo[4,3-h]quinazoline-3-carboxamide (pH 7.5, 30°C); Homo sapiens [Traquandi 2010]
- 0.000054 mM for 3-isopropyl-5(R)-[1-(hydroxymethyl)propyl]amino-7-[4-(2-pyridyl)benzyl]amino-1(2)H-pyrazolo[4,3-d]pyrimidine (isoform CDK2, at pH 7.5, temperature not specified in the publication); Homo sapiens [Vymetalova 2016]
- 0.000058 mM for 8-[(4-methoxybenzyl)amino]-1-methyl-4,5-dihydro-1H-pyrazolo[4,3-h]quinazoline-3-carboxamide (pH 7.5, 30°C); Homo sapiens [Traquandi 2010]
- 0.000059 mM for 8-(cyclopentylamino)-N-methyl-1-(1-methylpiperidin-4-yl)-4,5-dihydro-1H-pyrazolo[4,3-h]quinazoline-3-carboxamide (pH 7.5, 30°C); Homo sapiens [Traquandi 2010]
- 0.00006 mM for 2-(4-aminophenyl)-N-[5-(1,1-dioxidoisothiazolidin-2-yl)-1H-indazol-3-yl]acetamide (with isozyme CDK1); Homo sapiens [Lee 2008]
- 0.00006 mM for 2-[4-(diethylamino)phenyl]-N-[5-(1,1-dioxidoisothiazolidin-2-yl)-1H-indazol-3-yl]acetamide (with isozyme CDK1); Homo sapiens [Lee 2008]
- 0.00006 mM for flavopiridol (CDK1); Homo sapiens [Leitch 2009]
- 0.00006 mM for flavopiridol (IC50 for CDK6 0.00006 mM); Rattus norvegicus [Andres 2004]
- 0.00006 mM for N-[5-(1,1-dioxidoisothiazolidin-2-yl)-1H-indazol-3-yl]-2-(4-pyridin-4-ylphenyl)acetamide (with isozyme CDK1); Homo sapiens [Lee 2008]
- 0.00006 mM for olomoucine II (CDK9); Homo sapiens [Leitch 2009]
- 0.000061 mM for 3-isopropyl-5-(thiomorpholinyl)-7-[4-(2-pyridyl)benzyl]amino-1(2)H-pyrazolo[4,3-d]pyrimidine (isoform CDK2, at pH 7.5, temperature not specified in the publication); Homo sapiens [Vymetalova 2016]
- 0.000062 mM for (2R)-2-{[9-(propan-2-yl)-6-({[4-(pyridin-2-yl)phenyl]methyl}amino)-9H-purin-2-yl]amino}butan-1-ol (isoform CDK2, at pH 7.5, temperature not specified in the publication); Homo sapiens [Vymetalova 2016]
- 0.000064 mM for (4-[[4-amino-6-(cyclohexylmethoxy)-5-nitrosopyrimidin-2-yl]amino]phenyl)acetonitrile (with isozyme CDK2); Homo sapiens [Marchetti 2007]
- 0.000065 mM for flavopiridol (IC50 for CDK4 0.000065 mM); Rattus norvegicus [Andres 2004]
- 0.000066 mM for 8-[(3-methoxybenzyl)amino]-1-methyl-4,5-dihydro-1H-pyrazolo[4,3-h]quinazoline-3-carboxamide (pH 7.5, 30°C); Homo sapiens [Traquandi 2010]
- 0.000067 mM for N-[5-(1,1-dioxidoisothiazolidin-2-yl)-1H-indazol-3-yl]-2-naphthalen-1-ylacetamide (with isozyme CDK1); Homo sapiens [Lee 2008]
- 0.00007 mM for 3-isopropyl-5-methylsulfonyl-7-[4-(2-pyridyl)benzyl]amino-1(2)H-pyrazolo[4,3-d]pyrimidine (isoform CDK2, at pH 7.5, temperature not specified in the publication); Homo sapiens [Vymetalova 2016]
- 0.00008 mM for 2-(2-chlorophenyl)-N-[5-(1,1-dioxidoisothiazolidin-2-yl)-1H-indazol-3-yl]acetamide (with isozyme CDK1); Homo sapiens [Lee 2008]
- 0.00008 mM for 2-(2-chlorophenyl)-N-[5-(1,1-dioxidoisothiazolidin-2-yl)-1H-indazol-3-yl]acetamide (with isozyme CDK2); Homo sapiens [Lee 2008]
- 0.00008 mM for 4-[[4-amino-6-(cyclohexylmethoxy)-5-nitrosopyrimidin-2-yl]amino]-N,N-dimethylbenzamide (with isozyme CDK2); Homo sapiens [Marchetti 2007]
- 0.00008 mM for N-[5-(1,1-dioxidoisothiazolidin-2-yl)-1H-indazol-3-yl]-2-phenylacetamide (with isozyme CDK1); Homo sapiens [Lee 2008]
- 0.000081 mM for 8-[(4-bromobenzyl)amino]-1-methyl-4,5-dihydro-1H-pyrazolo-[4,3-h]quinazoline-3-carboxamide (pH 7.5, 30°C); Homo sapiens [Traquandi 2010]
- 0.000083 mM for 4-[[4-(1-cyclopropyl-2-methyl-1H-imidazol-5-yl)pyrimidin-2-yl]amino]-N-(2-methoxyethyl)benzenesulfonamide (with isozyme CDK2); Homo sapiens [Anderson 2008]
- 0.000086 mM for 4-[[4-amino-6-(cyclohexylmethoxy)-5-nitrosopyrimidin-2-yl]amino]-N,N-diethylbenzenesulfonamide (with isozyme CDK2); Homo sapiens [Marchetti 2007]
- 0.000087 mM for 1-methyl-8-[(pyridin-2-ylmethyl)amino]-4,5-dihydro-1H-pyrazolo[4,3-h]quinazoline-3-carboxamide (pH 7.5, 30°C); Homo sapiens [Traquandi 2010]
- 0.00009 mM for meriolin (CDK2); Homo sapiens [Leitch 2009]
- 0.000096 mM for 3-isopropyl-5-(trans-4-aminocyclohexyl)amino-7-[4-(2-pyridyl)benzyl]amino-1(2)H-pyrazolo[4,3-d]pyrimidine (isoform CDK2, at pH 7.5, temperature not specified in the publication); Homo sapiens [Vymetalova 2016]
- 0.000097 mM for 8-(cyclopentylamino)-N-1-dimethyl-4,5-dihydro-1H-pyrazolo-[4,3-h]quinazoline-3-carboxamide (pH 7.5, 30°C); Homo sapiens [Traquandi 2010]
- 0.0001 mM for flavopiridol (IC50 for CDK2 0.0001 mM); Rattus norvegicus [Andres 2004]
- 0.0001 mM for olomoucine II (CDK2); Homo sapiens [Leitch 2009]
- 0.0001 mM for roscovitine (CDK2); Homo sapiens [Ali 2009]
- 0.000104 mM for 1-methyl-8-[[3-(4-methylpiperazin-1-yl)benzyl]amino]-4,5-dihydro-1H-pyrazolo[4,3-h]quinazoline-3-carboxamide (pH 7.5, 30°C); Homo sapiens [Traquandi 2010]
- 0.00011-0.0003 mM for flavopiridol (IC50 for CDK7 0.00011-0.0003 mM); Rattus norvegicus [Andres 2004]
- 0.000114 mM for 3-isopropyl-5-(thiomorpholinyl)-7-[4-(2-pyridyl)benzyl]amino-1(2)H-pyrazolo[4,3-d]pyrimidine (isoform CDK5, at pH 7.5, temperature not specified in the publication); Homo sapiens [Vymetalova 2016]
- 0.000119 mM for 3-isopropyl-5-(piperazin-1-yl)-7-[4-(2-pyridyl)benzyl]amino-1(2)H-pyrazolo[4,3-d]pyrimidine (isoform CDK5, at pH 7.5, temperature not specified in the publication); Homo sapiens [Vymetalova 2016]
- 0.00012 mM for 6-(cyclohexylmethoxy)-N2-[4-(methylsulfanyl)phenyl]-5-nitrosopyrimidine-2,4-diamine (with isozyme CDK2); Homo sapiens [Marchetti 2007]
- 0.00013 mM for (R)-roscovitine (CDK2); Homo sapiens [Leitch 2009]
- 0.000132 mM for 3-isopropyl-5-[4-(2-hydroxyethyl)piperazin-1-yl]-7-[4-(2-pyridyl)benzyl]amino-1(2)H-pyrazolo[4,3-d]pyrimidine (isoform CDK2, at pH 7.5, temperature not specified in the publication); Homo sapiens [Vymetalova 2016]
- 0.00014 mM for N-(4-[[3-(dimethylamino)propyl]sulfonyl]phenyl)-4-[2-methyl-1-(1-methylethyl)-1H-imidazol-5-yl]pyrimidin-2-amine (with CDK4); Homo sapiens [Anderson 2008]
- 0.000149 mM for 8-[(1-ethylpiperidin-4-yl)amino]-1-methyl-4,5-dihydro-1H-pyrazolo[4,3-h]quinazoline-3-carboxamide (pH 7.5, 30°C); Homo sapiens [Traquandi 2010]
- 0.00015 mM for (2R)-3-[[9-iso-propyl-6-[[4-(2-pyridyl)phenyl]methylamino]purin-2-yl]amino]propane-1,2-diol (CDK9/cyclin T, pH 7.5, 30°C); Homo sapiens [Ngompaza-Diarra 2012]
- 0.00015 mM for flavopiridol (CDK2); Homo sapiens [Leitch 2009]
- 0.00015 mM for N-[5-(1,1-dioxidoisothiazolidin-2-yl)-1H-indazol-3-yl]-2-(4-piperidin-1-ylphenyl)acetamide (with isozyme CDK1); Homo sapiens [Lee 2008]
- 0.000158 mM for roscovitine (isoform CDK2, at pH 7.5, temperature not specified in the publication); Homo sapiens [Vymetalova 2016]
- 0.00016 mM for (R)-roscovitine (CDK5); Homo sapiens [Leitch 2009]
- 0.000165 mM for 3-isopropyl-5-methylsulfonyl-7-[4-(2-pyridyl)benzyl]amino-1(2)H-pyrazolo[4,3-d]pyrimidine (isoform CDK5, at pH 7.5, temperature not specified in the publication); Homo sapiens [Vymetalova 2016]
- 0.00017 mM for flavopiridol (CDK5); Homo sapiens [Leitch 2009]
- 0.00017 mM for N-[5-(2-oxopyrrolidin-1-yl)-1H-indazol-3-yl]-2-phenylacetamide (with isozyme CDK2); Homo sapiens [Lee 2008]
- 0.00017 mM for PD183812 (CDK2); Homo sapiens [Leitch 2009]
- 0.000175 mM for 8-(cyclopentylamino)-N-hydroxy-N,1-dimethyl-4,5-dihydro-1H-pyrazolo[4,3-h]quinazoline-3-carboxamide (pH 7.5, 30°C); Homo sapiens [Traquandi 2010]
- 0.000179 mM for 3-isopropyl-5-(trans-4-aminocyclohexyl)amino-7-[4-(2-pyridyl)benzyl]amino-1(2)H-pyrazolo[4,3-d]pyrimidine (isoform CDK2, at pH 7.5, temperature not specified in the publication); Homo sapiens [Vymetalova 2016]
- 0.00018 mM for (2R)-2-hydroxy-3-[[9-(propan-2-yl)-6-[[4-(pyridin-2-yl)benzyl]amino]-9H-purin-2-yl]amino]propyl L-valinate (CDK5/p25, pH 7.5, 30°C); Homo sapiens [Ngompaza-Diarra 2012]
- 0.00018 mM for (2R)-2-hydroxy-3-[[9-(propan-2-yl)-6-[[4-(pyridin-2-yl)benzyl]amino]-9H-purin-2-yl]amino]propyl L-valinate (CDK9/cyclin T, pH 7.5, 30°C); Homo sapiens [Ngompaza-Diarra 2012]
- 0.000183 mM for 3-isopropyl-7-[4-(2-pyridyl)benzyl]amino-1(2)H-pyrazolo[4,3-d]pyrimidine (isoform CDK5, at pH 7.5, temperature not specified in the publication); Homo sapiens [Vymetalova 2016]
- 0.00019 mM for (2R)-3-[[9-iso-propyl-6-[[4-(2-pyridyl)phenyl]methylamino]purin-2-yl]amino]propane-1,2-diol (CDK5/p25, pH 7.5, 30°C); Homo sapiens [Ngompaza-Diarra 2012]
- 0.000197 mM for 3-isopropyl-7-[4-(2-pyridyl)benzyl]amino-1(2)H-pyrazolo[4,3-d]pyrimidine (isoform CDK2, at pH 7.5, temperature not specified in the publication); Homo sapiens [Vymetalova 2016]
- 0.0002 mM for 4-[[4-amino-6-(cyclohexylmethoxy)-5-nitrosopyrimidin-2-yl]amino]-N,N-diethylbenzamide (with isozyme CDK2); Homo sapiens [Marchetti 2007]
- 0.0002 mM for alsterpaullone (CDK2); Homo sapiens [Leitch 2009]
- 0.0002 mM for N-(2-methoxyethyl)-4-([4-[2-methyl-1-(1-methylethyl)-1H-imidazol-5-yl]pyrimidin-2-yl]amino)benzenesulfonamide (with CDK4); Homo sapiens [Anderson 2008]
- 0.0002 mM for N-[5-(1,1-dioxidoisothiazolidin-2-yl)-1H-indazol-3-yl]-2-[4-(methylsulfonyl)phenyl]acetamide (with isozyme CDK1); Homo sapiens [Lee 2008]
- 0.0002 mM for N-[5-(diethylamino)-1H-indazol-3-yl]-2-phenylacetamide (with isozyme CDK2); Homo sapiens [Lee 2008]
- 0.0002 mM for SU-9516 (CDK4); Homo sapiens [Leitch 2009]
- 0.000204 mM for 4-chloro-N-(cis-3-[4-[(naphthalen-1-ylacetyl)amino]-1H-imidazol-1-yl]cyclobutyl)benzamide (pH 7.35, temperature not specified in the publication, inhibition of cdk2/cyclin E); Homo sapiens [Malmstroem 2012]
- 0.000209 mM for 1-methyl-8-[[2-(morpholin-4-yl)ethyl]amino]-4,5-dihydro-1Hpyrazolo[4,3-h]quinazoline-3-carboxamide (pH 7.5, 30°C); Homo sapiens [Traquandi 2010]
- 0.00021 mM for (R)-roscovitine (CDK2/cyclin A, pH 7.5, 30°C); Homo sapiens [Ngompaza-Diarra 2012]
- 0.00021 mM for 2-[4-(dimethylamino)phenyl]-N-[5-(1,1-dioxidoisothiazolidin-2-yl)-1H-indazol-3-yl]acetamide (with isozyme CDK4); Homo sapiens [Lee 2008]
- 0.00021 mM for 4-[2-methyl-1-(1-methylethyl)-1H-imidazol-5-yl]-N-(4-[[3-(1,3-oxazetidin-3-yl)propyl]sulfonyl]phenyl)pyrimidin-2-amine (with CDK4); Homo sapiens [Anderson 2008]
- 0.000215 mM for 6-(cyclohexylmethoxy)-N2-(4-methoxyphenyl)-5-nitrosopyrimidine-2,4-diamine; Homo sapiens [Marchetti 2007]
- 0.000225 mM for (2R)-2-{[9-(propan-2-yl)-6-({[4-(pyridin-2-yl)phenyl]methyl}amino)-9H-purin-2-yl]amino}butan-1-ol (isoform CDK5, at pH 7.5, temperature not specified in the publication); Homo sapiens [Vymetalova 2016]
- 0.000226 mM for 4-(6-methyl-1,3-benzothiazol-2-yl)thiophene-2-sulfonamide (pH 7.35, temperature not specified in the publication, inhibition of cdk2/cyclin E); Homo sapiens [Malmstroem 2012]
- 0.000229 mM for 3-isopropyl-5-methylsulfanyl-7-[4-(2-pyridyl)benzyl]amino-1(2)H-pyrazolo[4,3-d]pyrimidine (isoform CDK5, at pH 7.5, temperature not specified in the publication); Homo sapiens [Vymetalova 2016]
- 0.00023 mM for (R)-roscovitine (CDK9/cyclin T, pH 7.5, 30°C); Homo sapiens [Ngompaza-Diarra 2012]
- 0.00023 mM for H717 (CDK1); Homo sapiens [Leitch 2009]
- 0.00023 mM for OL567 (CDK1); Homo sapiens [Leitch 2009]
- 0.00024 mM for roscovitine (CDK5); Homo sapiens [Ali 2009]
- 0.00025 mM for roscovitine (pH 7.5, 37°C); Homo sapiens [Chen 2013]
- 0.00027 mM for (1S,2R,3R)-3-[[9-iso-propyl-6-[[4-(2-pyridyl)phenyl]methylamino]purin-2-yl]amino]cyclohexane-1,2-diol (CDK5/p25, pH 7.5, 30°C); Homo sapiens [Ngompaza-Diarra 2012]
- 0.00028 mM for (R)-roscovitine (CDK5/p25, pH 7.5, 30°C); Homo sapiens [Ngompaza-Diarra 2012]
- 0.000295 mM for N-(4-[[3-(dimethylamino)propyl]sulfonyl]phenyl)-4-(1,2-dimethyl-1H-imidazol-5-yl)pyrimidin-2-amine (with isozyme CDK2); Homo sapiens [Anderson 2008]
- 0.000296 mM for N-cyclohexyl-8-(cyclopentylamino)-N-hydroxy-1-methyl-4,5-dihydro-1H-pyrazolo[4,3-h]quinazoline-3-carboxamide (pH 7.5, 30°C); Homo sapiens [Traquandi 2010]
- 0.0003 mM for flavopiridol (CDK7); Homo sapiens [Leitch 2009]
- 0.00033 mM for (R)-roscovitine (CDK1/cyclin B, pH 7.5, 30°C); Asteroidea [Ngompaza-Diarra 2012]
- 0.000331 mM for 4-(6-fluoro-1,3-benzothiazol-2-yl)thiophene-2-sulfonamide (pH 7.35, temperature not specified in the publication, inhibition of cdk5/p25); Homo sapiens [Malmstroem 2012]
- 0.00034 mM for 6-(cyclohexylmethoxy)-N2-(3-methoxyphenyl)-5-nitrosopyrimidine-2,4-diamine (with isozyme CDK2); Homo sapiens [Marchetti 2007]
- 0.00035 mM for fascaplysin (CDK4); Homo sapiens [Leitch 2009]
- 0.000351 mM for 1-methyl-8-[(1-methylpiperidin-4-yl)amino]-4,5-dihydro-1Hpyrazolo[4,3-h]quinazoline-3-carboxamide (pH 7.5, 30°C); Homo sapiens [Traquandi 2010]
- 0.000355 mM for 4-(6-chloro-1,3-benzothiazol-2-yl)thiophene-2-sulfonamide (pH 7.35, temperature not specified in the publication, inhibition of cdk5/p25); Homo sapiens [Malmstroem 2012]
- 0.00037 mM for (1S,2R,3R)-3-[[9-iso-propyl-6-[[4-(2-pyridyl)phenyl]methylamino]purin-2-yl]amino]cyclohexane-1,2-diol (CDK9/cyclin T, pH 7.5, 30°C); Homo sapiens [Ngompaza-Diarra 2012]
- 0.00037 mM for (2S)-4-[[9-iso-propyl-6-[[4-(2-pyridyl)phenyl]methylamino]purin-2-yl]amino]butane-1,2-diol (CDK1/cyclin B, pH 7.5, 30°C); Asteroidea [Ngompaza-Diarra 2012]
- 0.0004 mM for 4-[[4-(1,2-dimethyl-1H-imidazol-5-yl)pyrimidin-2-yl]amino]-N-(2-methoxyethyl)-N-methylbenzenesulfonamide (with isozyme CDK2); Homo sapiens [Anderson 2008]
- 0.0004 mM for 6-(cyclohexylmethoxy)-N2-[3-(methylsulfanyl)phenyl]-5-nitrosopyrimidine-2,4-diamine (with isozyme CDK2); Homo sapiens [Marchetti 2007]
- 0.0004 mM for flavopiridol (CDK4); Homo sapiens [Leitch 2009]
- 0.000422 mM for 3-isopropyl-5-[4-(2-hydroxyethyl)piperazin-1-yl]-7-[4-(2-pyridyl)benzyl]amino-1(2)H-pyrazolo[4,3-d]pyrimidine (isoform CDK5, at pH 7.5, temperature not specified in the publication); Homo sapiens [Vymetalova 2016]
- 0.00045 mM for (3R,5S)-5-(hydroxymethyl)-1-[9-iso-propyl-6-[[4-(2-pyridyl)phenyl]methylamino]- purin-2-yl]pyrrolidin-3-ol (CDK9/cyclin T, pH 7.5, 30°C); Homo sapiens [Ngompaza-Diarra 2012]
- 0.00045 mM for (3R,5S)-5-(hydroxymethyl)-1-[9-iso-propyl-6-[[4-(2-pyridyl)phenyl]methylamino]-purin-2-yl]pyrrolidin-3-ol (CDK1/cyclin B, pH 7.5, 30°C); Asteroidea [Ngompaza-Diarra 2012]
- 0.00045 mM for (R)-roscovitine (CDK1); Homo sapiens [Leitch 2009]
- 0.00045 mM for 4-[2-methyl-1-(1-methylethyl)-1H-imidazol-5-yl]-N-[4-(methylsulfonyl)phenyl]pyrimidin-2-amine (with isozyme CDK4); Homo sapiens [Anderson 2008]
- 0.00045 mM for olomoucine II (CDK7); Homo sapiens [Leitch 2009]
- 0.000452 mM for 4-(6-nitro-1,3-benzothiazol-2-yl)thiophene-2-sulfonamide (pH 7.35, temperature not specified in the publication, inhibition of cdk2/cyclin E); Homo sapiens [Malmstroem 2012]
- 0.000467 mM for 3-isopropyl-5-[2-(dimethylamino)ethyl]amino-7-[4-(2-pyridyl)benzyl]amino-1(2)H-pyrazolo[4,3-d]pyrimidine (isoform CDK2, at pH 7.5, temperature not specified in the publication); Homo sapiens [Vymetalova 2016]
- 0.00048 mM for (2R)-3-[[9-iso-propyl-6-[[4-(2-pyridyl)phenyl]methylamino]purin-2-yl]amino]propane-1,2-diol (CDK2/cyclin A, pH 7.5, 30°C); Homo sapiens [Ngompaza-Diarra 2012]
- 0.00049 mM for (R)-roscovitine (CDK7); Homo sapiens [Leitch 2009]
- 0.00049 mM for N-[4-[(2-methoxyethyl)sulfonyl]phenyl]-4-[2-methyl-1-(1-methylethyl)-1H-imidazol-5-yl]pyrimidin-2-amine (with CDK4); Homo sapiens [Anderson 2008]
- 0.000492 mM for 4-[7-(4-chloro-3-fluorophenyl)-1,3-benzothiazol-2-yl]thiophene-2-sulfonamide (pH 7.35, temperature not specified in the publication, inhibition of cdk2/cyclin E); Homo sapiens [Malmstroem 2012]
- 0.0005 mM for CVT-313 (IC50 for CDK2 0.0005 mM); Rattus norvegicus [Andres 2004]
- 0.0005 mM for flavopiridol (inhibitor used in treatment of neointimal hyperplasia, IC50 for CDK1 is 0.0005 mM); Rattus norvegicus [Andres 2004]
- 0.0005 mM for N-[5-(ethylamino)-1H-indazol-3-yl]-2-phenylacetamide (with isozyme CDK2); Homo sapiens [Lee 2008]
- 0.0005 mM for N2-(3-bromophenyl)-6-(cyclohexylmethoxy)-5-nitrosopyrimidine-2,4-diamine (with isozyme CDK2); Homo sapiens [Marchetti 2007]
- 0.00051 mM for meriolin (CDK5); Homo sapiens [Leitch 2009]
- 0.00051 mM for roscovitine (CDK7); Homo sapiens [Ali 2009]
- 0.00053 mM for 4-[2-methyl-1-(1-methylethyl)-1H-imidazol-5-yl]-N-[4-[(tetrahydrofuran-2-ylmethyl)sulfonyl]phenyl]pyrimidin-2-amine (with CDK4); Homo sapiens [Anderson 2008]
- 0.00054 mM for 2-[(3,4-dimethoxyphenyl)amino]-8-ethylpyrido[2,3-d]pyrimidin-7(8H)-one (pH 7.35, temperature not specified in the publication, inhibition of cdk2/cyclin E); Homo sapiens [Malmstroem 2012]
- 0.000551 mM for 4-(1,3-benzothiazol-2-yl)thiophene-2-sulfonamide (pH 7.35, temperature not specified in the publication, inhibition of cdk5/p25); Homo sapiens [Malmstroem 2012]
- 0.0006 mM for (2R)-3-[[9-iso-propyl-6-[[4-(2-pyridyl)phenyl]methylamino]purin-2-yl]amino]propane-1,2-diol (CDK1/cyclin B, pH 7.5, 30°C); Asteroidea [Ngompaza-Diarra 2012]
- 0.0006 mM for hymenialdisine (CDK4); Homo sapiens [Leitch 2009]
- 0.00061 mM for (1S,2R,3R)-3-[[9-iso-propyl-6-[[4-(2-pyridyl)phenyl]methylamino]purin-2-yl]amino]cyclohexane-1,2-diol (CDK2/cyclin A, pH 7.5, 30°C); Homo sapiens [Ngompaza-Diarra 2012]
- 0.00061 mM for (3R,5S)-5-(hydroxymethyl)-1-[9-iso-propyl-6-[[4-(2-pyridyl)phenyl]methylamino]- purin-2-yl]pyrrolidin-3-ol (CDK5/p25, pH 7.5, 30°C); Homo sapiens [Ngompaza-Diarra 2012]
- 0.00065 mM for (3R,5S)-5-(hydroxymethyl)-1-[9-iso-propyl-6-[[4-(2-pyridyl)phenyl]methylamino]- purin-2-yl]pyrrolidin-3-ol (CDK2/cyclin A, pH 7.5, 30°C); Homo sapiens [Ngompaza-Diarra 2012]
- 0.000672 mM for 4-[7-(4-chloro-3-fluorophenyl)-1,3-benzothiazol-2-yl]thiophene-2-sulfonamide (pH 7.35, temperature not specified in the publication, inhibition of cdk5/p25); Homo sapiens [Malmstroem 2012]
- 0.00068 mM for N-(2-methoxyethyl)-4-[[4-(1,2,4-trimethyl-1H-imidazol-5-yl)pyrimidin-2-yl]amino]benzenesulfonamide (with isozyme CDK2); Homo sapiens [Anderson 2008]
- 0.00071 mM for N-[5-(1,1-dioxidoisothiazolidin-2-yl)-1H-indazol-3-yl]-2-(3-fluorophenyl)acetamide (with isozyme CDK4); Homo sapiens [Lee 2008]
- 0.00072 mM for 4-(6-fluoro-1,3-benzothiazol-2-yl)thiophene-2-sulfonamide (pH 7.35, temperature not specified in the publication, inhibition of cdk2/cyclin E); Homo sapiens [Malmstroem 2012]
- 0.00074 mM for (R)-roscovitine (CDK9); Homo sapiens [Leitch 2009]
- 0.00075 mM for N-[5-(1,1-dioxidoisothiazolidin-2-yl)-1H-indazol-3-yl]-2-(4-piperidin-1-ylphenyl)acetamide (with isozyme CDK4); Homo sapiens [Lee 2008]
- 0.00078 mM for meriolin (CDK1); Homo sapiens [Leitch 2009]
- 0.00082 mM for (2S)-4-[[9-iso-propyl-6-[[4-(2-pyridyl)phenyl]methylamino]purin-2-yl]amino]butane-1,2-diol (CDK5/p25, pH 7.5, 30°C); Homo sapiens [Ngompaza-Diarra 2012]
- 0.00086 mM for 4-(6-chloro-1,3-benzothiazol-2-yl)thiophene-2-sulfonamide (pH 7.35, temperature not specified in the publication, inhibition of cdk2/cyclin E); Homo sapiens [Malmstroem 2012]
- 0.00087 mM for (1S,2R,3R)-3-[[9-iso-propyl-6-[[4-(2-pyridyl)phenyl]methylamino]purin-2-yl]amino]cyclohexane-1,2-diol (CDK1/cyclin B, pH 7.5, 30°C); Asteroidea [Ngompaza-Diarra 2012]
- 0.00087 mM for (2R)-2-hydroxy-3-[[9-(propan-2-yl)-6-[[4-(pyridin-2-yl)benzyl]amino]-9H-purin-2-yl]amino]propyl L-valinate (CDK2/cyclin A, pH 7.5, 30°C); Homo sapiens [Ngompaza-Diarra 2012]
- 0.00088 mM for BS-181 (CDK2); Homo sapiens [Ali 2009]
- 0.00089 mM for 2-(2-chlorophenyl)-N-[5-(1,1-dioxidoisothiazolidin-2-yl)-1H-indazol-3-yl]acetamide (with isozyme CDK4); Homo sapiens [Lee 2008]
- 0.00098 mM for (2S)-4-[[9-iso-propyl-6-[[4-(2-pyridyl)phenyl]methylamino]purin-2-yl]amino]butane-1,2-diol (CDK2/cyclin A, pH 7.5, 30°C); Homo sapiens [Ngompaza-Diarra 2012]
- 0.001 mM for 2-[4-(diethylamino)phenyl]-N-[5-(1,1-dioxidoisothiazolidin-2-yl)-1H-indazol-3-yl]acetamide (with isozyme CDK4, IC50 above 0.001 mM); Homo sapiens [Lee 2008]
- 0.00101 mM for (2S)-4-[[9-iso-propyl-6-[[4-(2-pyridyl)phenyl]methylamino]purin-2-yl]amino]butane-1,2-diol (CDK9/cyclin T, pH 7.5, 30°C); Homo sapiens [Ngompaza-Diarra 2012]
- 0.00105 mM for 2-(3-chlorophenyl)-N-[5-(1,1-dioxidoisothiazolidin-2-yl)-1H-indazol-3-yl]acetamide (with isozyme CDK4); Homo sapiens [Lee 2008]
- 0.001069 mM for roscovitine (isoform CDK5, at pH 7.5, temperature not specified in the publication); Homo sapiens [Vymetalova 2016]
- 0.001122 mM for N-1-dimethyl-8-([1-[(4-methylpiperazin-1-yl)carbonyl]piperidin-4-yl]amino)-4,5-dihydro-1H-pyrazolo[4,3-h]quinazoline-3-carboxamide (pH 7.5, 30°C); Homo sapiens [Traquandi 2010]
- 0.0012 mM for roscovitine (CDK9); Homo sapiens [Ali 2009]
- 0.00126 mM for 4-(6-methyl-1,3-benzothiazol-2-yl)thiophene-2-sulfonamide (pH 7.35, temperature not specified in the publication, inhibition of cdk5/p25); Homo sapiens [Malmstroem 2012]
- 0.00127 mM for 4-(6-nitro-1,3-benzothiazol-2-yl)thiophene-2-sulfonamide (pH 7.35, temperature not specified in the publication, inhibition of cdk5/p25); Homo sapiens [Malmstroem 2012]
- 0.0013 mM for 4-[[4-(1-ethyl-2-methyl-1H-imidazol-5-yl)pyrimidin-2-yl]amino]-N-(2-methoxyethyl)benzenesulfonamide (with CDK4); Homo sapiens [Anderson 2008]
- 0.0013 mM for N-[5-(1,1-dioxidoisothiazolidin-2-yl)-1H-indazol-3-yl]-2-[4-(methylsulfanyl)phenyl]acetamide (with isozyme CDK4); Homo sapiens [Lee 2008]
- 0.0013 mM for NU-6027 (CDK2); Homo sapiens [Leitch 2009]
- 0.00133 mM for N-[5-(1,1-dioxidoisothiazolidin-2-yl)-1H-indazol-3-yl]-2-(4-pyridin-4-ylphenyl)acetamide (with isozyme CDK4); Homo sapiens [Lee 2008]
- 0.001372 mM for N-benzyl-8-(cyclopentylamino)-N-hydroxy-1-methyl-4,5-dihydro-1H-pyrazolo[4,3-h]quinazoline-3-carboxamide (pH 7.5, 30°C); Homo sapiens [Traquandi 2010]
- 0.0014 mM for (2R)-2-hydroxy-3-[[9-(propan-2-yl)-6-[[4-(pyridin-2-yl)benzyl]amino]-9H-purin-2-yl]amino]propyl L-valinate (CDK1/cyclin B, pH 7.5, 30°C); Asteroidea [Ngompaza-Diarra 2012]

References:
[Andres 2004] Andres, V. Control of vascular cell proliferation and migration by cyclin-dependent kinase signalling: new perspectives and therapeutic potential (2004), Cardiovasc. Res., 63, 11-21.
[Lee 2008] Lee, J.; Choi, H.; Kim, K.H.; Jeong, S.; Park, J.W.; Baek, C.S.; Lee, S.H. Synthesis and biological evaluation of 3,5-diaminoindazoles as cyclin-dependent kinase inhibitors (2008), Bioorg. Med. Chem. Lett., 18, 2292-2295.
[Finlay 2008] Finlay, M.R.; Acton, D.G.; Andrews, D.M.; Barker, A.J.; Dennis, M.; Fisher, E.; Graham, M.A.; Green, C.P.; Heaton, D.W.; Karoutchi, G.; Loddick, S.A.; Morgentin, R.; Roberts, A.; Tucker, J.A.; Weir, H.M. Imidazole piperazines: SAR and development of a potent class of cyclin-dependent kinase inhibitors with a novel binding mode (2008), Bioorg. Med. Chem. Lett., 18, 4442-4446.
[Anderson 2008] Anderson, M.; Andrews, D.M.; Barker, A.J.; Brassington, C.A.; Breed, J.; Byth, K.F.; Culshaw, J.D.; Finlay, M.R.; Fisher, E.; McMiken, H.H.; Green, C.P.; Heaton, D.W.; Nash, I.A.; Newcombe, N.J.; Oakes, S.E.; Pauptit, R.A.; Roberts, A.; Stanway, J.J.; Thomas, A.P.; Tucker, J.A.; Walker, M.; Weir, H.M. Imidazoles: SAR and development of a potent class of cyclin-dependent kinase inhibitors (2008), Bioorg. Med. Chem. Lett., 18, 5487-5492.
[Marchetti 2007] Marchetti, F.; Sayle, K.L.; Bentley, J.; Clegg, W.; Curtin, N.J.; Endicott, J.A.; Golding, B.T.; Griffin, R.J.; Haggerty, K.; Harrington, R.W.; Mesguiche, V.; Newell, D.R.; Noble, M.E.; Parsons, R.J.; Pratt, D.J.; Wang, L.Z.; Hardcastle, I.R. Structure-based design of 2-arylamino-4-cyclohexylmethoxy-5-nitroso-6-aminopyrimidine inhibitors of cyclin-dependent kinase 2 (2007), Org. Biomol. Chem., 5, 1577-1585.
[Leitch 2009] Leitch, A.E.; Haslett, C.; Rossi, A.G. Cyclin-dependent kinase inhibitor drugs as potential novel anti-inflammatory and pro-resolution agents (2009), Br. J. Pharmacol., 158, 1004-1016.
[Ali 2009] Ali, S.; Heathcote, D.A.; Kroll, S.H.; Jogalekar, A.S.; Scheiper, B.; Patel, H.; Brackow, J.; Siwicka, A.; Fuchter, M.J.; Periyasamy, M.; Tolhurst, R.S.; Kanneganti, S.K.; Snyder, J.P.; Liotta, D.C.; Aboagye, E.O.; Barrett, A.G.; Coombes, R.C. The development of a selective cyclin-dependent kinase inhibitor that shows antitumor activity (2009), Cancer Res., 69, 6208-6215.
[Malmstroem 2012] Malmstroem, J.; Viklund, J.; Slivo, C.; Costa, A.; Maudet, M.; Sandelin, C.; Hiller, G.; Olsson, L.L.; Aagaard, A.; Geschwindner, S.; Xue, Y.; Vasaenge, M. Synthesis and structure-activity relationship of 4-(1,3-benzothiazol-2-yl)-thiophene-2-sulfonamides as cyclin-dependent kinase 5 (cdk5)/p25 inhibitors (2012), Bioorg. Med. Chem. Lett., 22, 5919-5923.
[Ngompaza-Diarra 2012] Ngompaza-Diarra, J.; Bettayeb, K.; Gresh, N.; Meijer, L.; Oumata, N. Synthesis and biological evaluation of selective and potent cyclin-dependent kinase inhibitors (2012), Eur. J. Med. Chem., 56, 210-216.
[Traquandi 2010] Traquandi, G.; Ciomei, M.; Ballinari, D.; Casale, E.; Colombo, N.; Croci, V.; Fiorentini, F.; Isacchi, A.; Longo, A.; Mercurio, C.; Panzeri, A.; Pastori, W.; Pevarello, P.; Volpi, D.; Roussel, P.; Vulpetti, A.; Brasca, M.G. Identification of potent pyrazolo[4,3-h]quinazoline-3-carboxamides as multi-cyclin-dependent kinase inhibitors (2010), J. Med. Chem., 53, 2171-2187.
[Chen 2013] Chen, N.; Yang, H.; Niu, J.; Liu, S. Determination of kinetic parameters and structure-activity relationships of ginsenosides as inhibitors of cyclin-dependent kinase 5/p25 using ultra-pressure liquid chromatography with triple quadrupole tandem mass spectrometry (2013), Rapid Commun. Mass Spectrom., 27, 985-992.
[Albert 2014] Albert, T.K.; Rigault, C.; Eickhoff, J.; Baumgart, K.; Antrecht, C.; Klebl, B.; Mittler, G.; Meisterernst, M. Characterization of molecular and cellular functions of the cyclin-dependent kinase CDK9 using a novel specific inhibitor (2014), Br. J. Pharmacol., 171, 55-68.
[Vymetalova 2016] Vymetalova, L.; Havlicek, L.; Sturc, A.; Skraskova, Z.; Jorda, R.; Pospisil, T.; Strnad, M.; Krystof, V. 5-Substituted 3-isopropyl-7-[4-(2-pyridyl)benzyl]amino-1(2)H-pyrazolo[4,3-d]pyrimidines with anti-proliferative activity as potent and selective inhibitors of cyclin-dependent kinases (2016), Eur. J. Med. Chem., 110, 291-301.